Organism: Homo sapiens

Regulation collected from pathway and interaction resources:
1. AR (Androgen receptor) regulates transcription of [this gene product] [HTRIdb; PMID 20610535]
2. EGR1 (Early growth response protein 1) regulates transcription of [this gene product] [JASPAR, PAZAR, DoRothEA confidence C; PMID 20690147]
3. Binding partners, no direction known: RPN1 [HPRD, SPIKE; PMID 16169070, 16713569]

Intercellular roles and location: intracellular

Target: DPF1
Identifier: Q92782
Protein name: Zinc finger protein neuro-d4